Synthesis of UDP-N-acetyl-glucosamine

Organism: Homo sapiens
Source: Reactome R-HSA-446210; GO: UDP-N-acetylglucosamine biosynthetic process (GO:0006048)

Parent pathway: Synthesis of substrates in N-glycan biosythesis

UDP-acetylglucosamine acts as a donor for the first two steps of the N-glycan precursor biosynthesis pathway, and is later used as a substrate for further modifications after the precursor has been attached to the protein. It is synthesized from fructose 6-phosphate, glutamine, acetyl-CoA, and UTP in four steps.

Steps in order:

Step 1: RENBP isomerises ManNAc, ManNGc to GlcNAc, GlcNGc
Humans are not able to catalyse the formation of N-glycolylneuraminic acid (Neu5Gc) due to an inactive CMAHP enzyme. Neu5Gc can be obtained from dietary sources and must be degraded to avoid accummulation and resultant chronic inflammation known as xenosialitis (Varki et al. 2011). Degradation of excess Neu5Gc results in the formation of two ubiquitous metabolites involved in asparagine N-linked glycosylation; glycolate and glucosamine 6-phosphate. In the Neu5Gc degradation pathway, N-acylglucosamine 2-epimerase (RENBP) dimer catalyses the reversible isomerisation of N-acetylmannosamine (ManNAc) to N-acetylglucosamine (GlcNAc) and of N-glycolylymannosamine (ManNGc) to N-glycolylglucosamine (GlcNGc) (Takahashi et al. 1999, 2001).
Inputs: ManNAc, ManNGc
Outputs: GlcNAc, GlcNGc
Compartment: cytosol
Enzyme or catalyst: RENBP dimer, N-acylglucosamine 2-epimerase activity (EC 5.1.3.8)
Where:
  ManNAc, ManNGc = any of ManNAc, ManNGc
  ManNAc = aldehydo-N-acetyl-D-mannosamine
  ManNGc = N-glycolyl-D-mannosamine
  GlcNAc, GlcNGc = any of GlcNAc, GlcNGc
  GlcNAc = aldehydo-N-acetyl-D-glucosamine
  GlcNGc = N-glycoloyl-D-glucosamine
  RENBP dimer = complex of 2 RENBP
PMID: 21073341, 11726282, 9990133
Follows, from another pathway: NPL cleaves Neu5Ac,Neu5Gc to ManNAc,ManNGc and pyruvate (in Sialic acid metabolism)
Leads to: step 2

Step 2: NAGK dimer phosphorylates GlcNAc, GlcNGc to GlcNAc-6-P, GlcNGc-6-P
Humans are not able to catalyse the formation of N-glycolylneuraminic acid (Neu5Gc) due to an inactive CMAHP enzyme. Neu5Gc can be obtained from dietary sources and must be degraded to avoid accummulation and resultant chronic inflammation known as xenosialitis (Varki et al. 2011). Degradation of excess Neu5Gc results in the formation of two ubiquitous metabolites involved in asparagine N-linked glycosylation; glycolate and glucosamine 6-phosphate. In the Neu5Gc degradation pathway, a salvage reaction of amino sugar metabolism utilises dimeric GlcNAc kinase (NAGK) to phosphorylate N-acetylglucosamine (GlcNAc) to GlcNAc-6-phosphate and N-glycolylglucosamine (GlcNGc) to GlcNGc-6-P (Hinderlich et al. 2000, Weihofen et al. 2006).
Inputs: GlcNAc, GlcNGc + ATP
Outputs: ADP + GlcNAc-6-P, GlcNGc-6-P + 2 H+
Compartment: cytosol
Enzyme or catalyst: NAGK dimer, N-acetylglucosamine kinase activity (EC 2.7.1.59)
Where:
  GlcNAc-6-P, GlcNGc-6-P = any of GlcNGc-6-P, AcGlcN6P
  GlcNGc-6-P = N-glycoloyl-D-glucosamine 6-phosphate
  AcGlcN6P = N-acetyl-D-glucosamine 6-phosphate(2-)
  NAGK dimer = complex of 2 NAGK
PMID: 21073341, 17010375, 10824116
Leads to: step 3

Step 3: AMDHD2 hydrolyses GlcNGc-6-P to GlcN6P and CCA
Humans are not able to catalyse the formation of N-glycolylneuraminic acid (Neu5Gc) due to an inactive CMAHP enzyme. Neu5Gc can be obtained from dietary sources and must be degraded to avoid accummulation and resultant chronic inflammation known as xenosialitis (Varki et al. 2011). In the Neu5Gc degradation pathway, the putative N-acetylglucosamine-6-phosphate deacetylase (AMDHD2) is thought to irreversibly hydrolyse N-glycolylglucosamine 6-phosphate (GlcNGc-6-P), resulting in the ubiquitous metabolites glycolate (CCA) and glucosamine 6-phosphate (GlcN6P) (Bergfeld et al. 2012).
Inputs: GlcNGc-6-P + H2O
Outputs: CCA + GlcN6P
Compartment: cytosol
Enzyme or catalyst: AMDHD2, N-acetylglucosamine-6-phosphate deacetylase activity (EC 3.5.1.25)
Where:
  CCA = cholate
  GlcN6P = alpha-D-glucosamine 6-phosphate(1-)
PMID: 21073341, 22692205
Leads to: step 5
Leads on, in another pathway, to: GNPDA1,2 hexamers deaminate GlcN6P to Fru(6)P (in Glycolysis)

Step 4: GFPT1,2 transfer an amino group from L-Gln to F6P to form GlcN6P
Glucosamine-fructose 6-phosphate aminotransferases 1 and 2 (GFPT1,2) are the first and rate-limiting enzymes in the hexosamine synthesis pathway, and thus formation of hexosamines like N-acetylglucosamine (GlcNAc). These enzymes probably play a role in limiting the availability of substrates for the N- and O- linked glycosylation of proteins (McKnight et al. 1992, Oki et al. 1999). GFPT1 and 2 are required for normal functioning of neuromuscular synaptic transmission. Defects in GFPT1 lead to altered muscle fibre morphology and impaired neuromuscular junction development (Senderek et al. 2011).
Inputs: L-Gln + Fru(6)P
Outputs: L-Glu + GlcN6P
Compartment: cytosol
Enzyme or catalyst: GFPT1,2, L-glutamine:D-fructose-6-phosphate transaminase (isomerizing) activity (EC 2.6.1.16)
Where:
  L-Gln = L-glutamine zwitterion
  Fru(6)P = beta-D-fructofuranose 6-phosphate(2-)
  L-Glu = L-glutamate(1-)
  GFPT1,2 = any of GFPT1, GFPT2
PMID: 21310273, 10198162, 1460020
Follows, from another pathway: GPI dimer isomerizes G6P (in Glycolysis)
Leads to: step 5
Leads on, in another pathway, to: GNPDA1,2 hexamers deaminate GlcN6P to Fru(6)P (in Glycolysis)

Step 5: Acetylation of glucosamine 6-phosphate to GlcNAc6P
Cytosolic GNPNAT1 catalyzes the reaction of glucosamine 6-phosphate and acetyl-CoA to form N-acetyl-glucosamine 6-phosphate (GlcNAc6P) and CoA-SH. Structural studies indicate that the active form of the enzyme is a dimer (Wang J et al, 2008).
Inputs: Ac-CoA + GlcN6P
Outputs: CoA-SH + H+ + AcGlcN6P
Compartment: cytosol
Enzyme or catalyst: 2xGNPNAT1, glucosamine 6-phosphate N-acetyltransferase activity (EC 2.3.1.4)
Where:
  Ac-CoA = acetyl-CoA(4-)
  CoA-SH = coenzyme A(4-)
  2xGNPNAT1 = complex of 2 GNPNAT1
PMID: 18675810
Leads to: step 6

Step 6: Isomerization of GlcNAc6P to GlcNAc1P
Cytosolic PGM3 catalyzes the isomerization of N-acetyl-D-glucosamine 6-phosphate (GlcNAc6P) to form N-acetyl-D-glucosamine 1-phosphate (GlcNAc1P) (Pang H et al, 2002).
Inputs: AcGlcN6P
Outputs: AcGlcN1P
Compartment: cytosol
Enzyme or catalyst: PGM3, phosphoacetylglucosamine mutase activity (EC 5.4.2.3)
Where:
  AcGlcN1P = N-acetyl-alpha-D-glucosamine 1-phosphate(2-)
PMID: 12174217
Leads to: step 7

Step 7: GlcNAc1P is dephosphorylated to UDP-N-acetyl-glucosamine
Cytosolic UAP1 catalyzes the reaction of N-acetyl-D-glucosamine 1-phosphate (GlcNAc1P) and UTP to UDP-N-acetyl-D-glucosamine and pyrophosphate. Structural studies indicate that the active form of the enzyme is a dimer (Peneff C et al, 2001).
Inputs: AcGlcN1P + UTP + H+
Outputs: UDP-GlcNAc + PPi
Compartment: cytosol
Enzyme or catalyst: 2xUAP1, UDP-N-acetylglucosamine diphosphorylase activity (EC 2.7.7.23)
Where:
  UDP-GlcNAc = UDP-N-acetyl-alpha-D-glucosamine(2-)
  2xUAP1 = complex of 2 UAP1
PMID: 11707391
Leads on, in another pathway, to: HAS1,2,3 mediate the polymerization and export of HA (in Hyaluronan metabolism); Addition of N-acetyl-D-glucosamine to Dolichyl phosphate (in Biosynthesis of the N-glycan precursor (dolichol lipid-linked oligosaccharide, LLO) and transfer to a nascent protein)

Members (8): AMDHD2, GFPT1, GFPT2, GNPNAT1, NAGK, PGM3, RENBP, UAP1